PLC-beta (Phospholipase B, PLB1, UniProt P0CP74)

Organism: Cryptococcus deneoformans JEC21
EC: 3.1.1.5

Regulation
Acetylcholine  activates (+) [Muscarinic acetylcholine receptor M3:PLC-beta]
PLC-beta activates (+) IP3
PLC-beta activates (+) Diacylglycerol (DG or DAG)

Function
Exhibits phospholipase B (PLB), lysophospholipase (LPL) and lysophospholipase/transacylase (LPTA) activities.